Oxidative phosphorylation in Mycobacterium tuberculosis (strain CDC 1551 / Oshkosh)

Class: Energy metabolism

Member: Probable cytochrome c oxidase subunit 1, gene ctaD (MT3128), UniProt P9WP70, EC 7.1.1.9
  4 Fe(II)-[cytochrome c] + O2 + 8 H(+)(in) = 4 Fe(III)-[cytochrome c] + 2 H2O + 4 H(+)(out) [RHEA:11436]
  Location: Cell membrane; Multi-pass membrane protein
